Notch signaling pathway
Therapeutic Implications of Leukemic Stem Cell Pathways. Saranya Chumsri, et al. Clin Cancer Res. ;13(22 Pt 1):6549-6554. PMC2610670, F3

Notch signaling pathway. Notch ligands such as Jagged 1/2 bind to the extracellular domain of Notch receptors. Cleavage of the Notch receptors by α-secretase and γ-secretase releases the Notch intracellular domain, which translocates into the nucleus, resulting in transcription activation. γ-Secretase has been validated as a therapeutic target (see ).

Possible Homo sapiens genes, matched automatically to the figure's text: NOTCH3, NOTCH2, NOTCH4, NOTCH1
